Thiamine diphosphate biosynthesis in Bartonella quintana (strain Toulouse) (Rochalimaea quintana)

Class: Cofactor biosynthesis

Member: Phosphomethylpyrimidine synthase, gene thiC (BQ04110), UniProt Q6G099, EC 4.1.99.17
  5-amino-1-(5-phospho-beta-D-ribosyl)imidazole + S-adenosyl-L-methionine = 4-amino-2-methyl-5-(phosphooxymethyl)pyrimidine + CO + 5'-deoxyadenosine + formate + L-methionine + 3 H(+) [RHEA:24840]
  Cofactors: [4Fe-4S] cluster
  Function: Catalyzes the synthesis of the hydroxymethylpyrimidine phosphate (HMP-P) moiety of thiamine from aminoimidazole ribotide (AIR) in a radical S-adenosyl-L-methionine (SAM)-dependent reaction.
  Evidence for the pathway: by sequence model
Member: Thiazole synthase, gene thiG (BQ04080), UniProt Q6G0A2, EC 2.8.1.10
  [ThiS sulfur-carrier protein]-C-terminal-Gly-aminoethanethioate + 2-iminoacetate + 1-deoxy-D-xylulose 5-phosphate = [ThiS sulfur-carrier protein]-C-terminal Gly-Gly + 2-[(2R,5Z)-2-carboxy-4-methylthiazol-5(2H)-ylidene]ethyl phosphate + 2 H2O + H(+) [RHEA:26297]
  Location: Cytoplasm
  Function: Catalyzes the rearrangement of 1-deoxy-D-xylulose 5-phosphate (DXP) to produce the thiazole phosphate moiety of thiamine. Sulfur is provided by the thiocarboxylate moiety of the carrier protein ThiS. In vitro, sulfur can be provided by H(2)S.
  Evidence for the pathway: by sequence model
